Decreased, extracellular serotonin leads to Inactivated, 5-HTR (serotonin receptors)
Key event relationship 1436, AOP-Wiki
Upstream event: Decreased, extracellular serotonin
Downstream event: Inactivated, 5-HTR (serotonin receptors)

Part of:
- Network of SSRIs (selective serotonin reuptake inhibitors) (AOP 214)
- Mental stress to depression (AOP 221)
- Mental stress to agitation (AOP 222)
- Serotonin transporter activation to depression (AOP 224)
- Serotonin transporter activation to agitation (AOP 225)